Caption: Synthesis of ZnPC@polySCage and related photoinduced ROS-cleavable pathway.
Paper: Phototriggered structures: Latest advances in biomedical applications. Mojtaba Shamsipur, et al. Acta Pharm Sin B. 2023 Jul;13(7):2844-2876. PMC10372844, S11
Pathway figure: Phototriggered structures: Latest advances in biomedical applications
